Biosynthesis of plant secondary metabolites (SABIO-RK pathway)

1. NADP+ + Shikimate <-> H+ + NADPH + 3-Dehydroshikimate
   shikimate dehydrogenase (EC 1.1.1.25): Arabidopsis thaliana EMB3004 (Q9SQT8); Aspergillus nidulans aromA (P07547); Escherichia coli aroE (P15770); Haemophilus influenzae aroE (P43876)
   quinate/shikimate dehydrogenase (EC 1.1.1.282): Escherichia coli ydiB (P0A6D5)